microRNA: gga-miR-1764-3p
Species: Gallus gallus
Database: miRTarBase
Content: experimentally tested microRNA to target interactions; genes are those of the organism named

Repressed targets with strong evidence (2):
- SLC13A2 (solute carrier family 13 member 2): qRT-PCR, Fluorescence reporter assay; PMID 23100621
- VMO1 (vitelline membrane outer layer 1 homolog): Luciferase reporter assay (site AAGCAGC); PMID 25458700
